# EO to DNA adducts
KEGG network element N01384, Homo sapiens
Type: Env factor

[Definition]
EO == DNA

[Steps]
1. EO (Ethylene oxide) forms a complex with DNA.

[Perturbants]
- C06548 (EO)  Ethylene oxide

[Metabolites]
- DNA (C00039)

[Network maps]
- DNA adduct formation (cancer) (nt06250)

[Pathways]
- Chemical carcinogenesis - DNA adducts (hsa05204)

[Diseases]
- Acute myeloid leukemia (H00003)
- Chronic myeloid leukemia (H00004)
- Non-Hodgkin lymphoma (H02418)
- Gastric cancer (H00018)

[References]
- Swenberg JA et al. Endogenous versus exogenous DNA adducts: their role in carcinogenesis, epidemiology, and risk assessment. Toxicol Sci 120 Suppl 1:S130-45 (2011) doi:10.1093/toxsci/kfq371
- Luch A. Nature and nurture - lessons from chemical carcinogenesis. Nat Rev Cancer 5:113-25 (2005) doi:10.1038/nrc1546
- Melnick RL and Kohn MC. Mechanistic data indicate that 1,3-butadiene is a human carcinogen. Carcinogenesis 16:157-63 (1995) PMID:7859343
- Vincent MJ et al. Ethylene Oxide: Cancer Evidence Integration and Dose-Response Implications. Dose Response 17:1559325819888317 (2019) doi:10.1177/1559325819888317
